# Hydnocarpic acid
KEGG compound C16795

Properties:
- Formula: C16H28O2
- Exact mass: 252.2089
- Mol weight: 252.3923

Classification:
- Phytochemical compounds > Fatty acids related compounds > Fatty acids > Others

Cross-references:
- CAS: 459-67-6
- PubChem: 96023319
- ChEBI: 61675
- NIKKAJI: J94.889F
